Organism: Homo sapiens
Source: miRTarBase
Content: experimentally tested microRNA to target interactions; genes are those of the organism named

Repressed targets with strong evidence (25):
- ABCF2 (ATP binding cassette subfamily F member 2): HITS-CLIP, luciferasereporterassay, westernblotting, microarray; PMID 31758671
- ARHGAP5 (Rho GTPase activating protein 5): Immunohistochemistry, Luciferase reporter assay, qRT-PCR, Western blot (site AAAGCAUCAAACUAUGUACAGGA); PMID 23474761
- CDK4 (cyclin dependent kinase 4): Luciferase reporter assay (site AUGUCCU, CUUUUCU); Luciferase reporter assay, westernblotting; PMID 27049724, 33955505
- CIT (citron rho-interacting serine/threonine kinase): ChIP-seq, Luciferase reporter assay, Next Generation Sequencing (NGS), pSILAC, qRT-PCR, Western blot (site UCUAGGUCUCCAAAAGUACAGGC); PMID 26183718
- CLDN10 (claudin 10): Luciferase reporter assay, qRT-PCR, Western blot; PMID 25655186
- DOCK3 (dedicator of cytokinesis 3): Immunofluorescence, Immunohistochemistry, Immunoprecipitaion, Luciferase reporter assay, qRT-PCR, Western blot (site GAAUGCUGUGUAUUUGUACAGGA); PMID 24789910
- EHHADH (enoyl-CoA hydratase and 3-hydroxyacyl CoA dehydrogenase): Luciferase reporter assay, qRT-PCR, Western blotting (site GGGAGUACAGGAUUCAUCUAAUGCGUACAGGAUU); PMID 33430801
- FBN1 (fibrillin 1): Luciferase reporter assay (site GUACAGG, CAUGUCC); PMID 27133060
- FOXO1 (forkhead box O1): Luciferase reporter assay, Western blot; Immunoprecipitaion (IP), Luciferase reporter assay, qRT-PCR, Western blotting (site UCCUGUACAGGAUGUUU); PMID 25515961, 32094299
- HAT1 (histone acetyltransferase 1): ELISA, In situ hybridization, Luciferase reporter assay, Microarray, qRT-PCR, Western blotting (site GATTATACTGCTCTGTACAGGA); PMID 33244226
- IGF1R (insulin like growth factor 1 receptor): Luciferase reporter assay, qRT-PCR, Western blot (site ACGAGCAGCAGGGUGCAGGGC); PMID 23980150
- ISG20 (interferon stimulated exonuclease gene 20): Luciferase reporter assay, Western blotting, Immunoprecipitaion (IP), Immunohistochemistry (IHC), qRT-PCR; PMID 33939247
- MARK1 (microtubule affinity regulating kinase 1): Luciferase reporter assay, Western blotting, qRT-PCR; PMID 32547110
- NFAT5 (nuclear factor of activated T cells 5): Luciferase reporter assay, Western blotting, qRT-PCR (site AUUACGUUUUCAGUA); PMID 33939247
- NRP2 (neuropilin 2): Luciferase reporter assay, Western blot; PMID 27284245
- OLFM4 (olfactomedin 4): In situ hybridization, Luciferase reporter assay, Microarray, qRT-PCR, Western blot (site 5'GUCUAGGGAUUCUUUGUACAGGAAAU3'); PMID 21415212
- PIK3R1 (phosphoinositide-3-kinase regulatory subunit 1): Luciferase reporter assay, Next Generation Sequencing (NGS), qRT-PCR, Western blot (site UUUUUAAAAGUAAAUGUACAGGA); Luciferase reporter assay, Western blotting, qRT-PCR (site UUUUUUUAAAGAAGUGUACAGGA); PMID 25475121, 35621142
- PIM1 (Pim-1 proto-oncogene, serine/threonine kinase): Luciferase reporter assay, Western blotting, qRT-PCR, Flow cytometry (site   GUGAAAUACUGUACAGG); PMID 34519263
- PTEN (phosphatase and tensin homolog): Luciferase reporter assay, Western blot; Luciferase reporter assay, Next Generation Sequencing (NGS), qRT-PCR, Western blot (site 5'UGAAUCUGUAUUGGGGUACAGGA3'); Immunoprecipitaion (IP), Luciferase reporter assay, qRT-PCR, Western blotting (site UUGGGGUACAGGAAUGAAC); PMID 25515961, 27650731, 32094299
- SMAD1 (SMAD family member 1): Luciferase reporter assay, Western blotting, RNA-seq, qRT-PCR; PMID 34158869
- SMAD2 (SMAD family member 2): Luciferase reporter assay, qRT-PCR, Western blot; PMID 26370615
- SNAI1 (snail family transcriptional repressor 1): Luciferase reporter assay, Western blot; PMID 27877055
- SOCS2 (suppressor of cytokine signaling 2): Luciferase reporter assay, Western blotting, Immunofluorescence, qRT-PCR (site uuuacuGUAGUUCAAUUACAGGa); PMID 32472154
- SULT2A1 (sulfotransferase family 2A member 1): Luciferase reporter assay, Western blotting, qRT-PCR; PMID 31445882
- TOB1 (transducer of ERBB2, 1): Luciferase reporter assay, qRT-PCR (site UAUUCUAAAAAUUGUGUACAGGA); PMID 32406432

Weak evidence from CLASH, PMID 23622248 (1):
TMED1

Weak evidence from HITS-CLIP, PMID 19536157 (9):
- BASP1 (brain abundant membrane attached signal protein 1)
- CENPN (centromere protein N)
- CRIPT (CXXC repeat containing interactor of PDZ3 domain)
- DCTN4 (dynactin subunit 4)
- EPGN (epithelial mitogen)
- HPGD (15-hydroxyprostaglandin dehydrogenase)
- SAPCD2 (suppressor APC domain containing 2)
- SPRTN (SprT-like N-terminal domain)
- TENT5A (terminal nucleotidyltransferase 5A)

Weak evidence from HITS-CLIP, PMID 23824327 (14):
ARF6, BAG2, DENND5B, FOXP1, LTBP2, MACROD2, MARCHF4, METTL27, RBM22, SEC23IP, SEL1L3, SP4, TM4SF20, UTP4

Weak evidence from HITS-CLIP, PMID 24906430 (1):
YAE1

Weak evidence from HITS-CLIP, PMID 27418678 (2):
FPR1 ZNF286B

Weak evidence from Microarray, qRT-PCR, PMID 19475450 (1):
- CD40 (CD40 molecule)

Weak evidence from PAR-CLIP, PMID 20371350 (2):
CADM1, IGSF3

Weak evidence from PAR-CLIP, PMID 21572407 (4):
- FAM217B (family with sequence similarity 217 member B)
- MBD4 (methyl-CpG binding domain 4, DNA glycosylase)
- RBM12B (RNA binding motif protein 12B)
- TTC8 (tetratricopeptide repeat domain 8)

Weak evidence from PAR-CLIP, PMID 22012620 (2):
- CCDC14 (coiled-coil domain containing 14)
- CMSS1 (cms1 ribosomal small subunit homolog)

Weak evidence from PAR-CLIP, PMID 22100165 (1):
- PCCA (propionyl-CoA carboxylase subunit alpha)

Weak evidence from PAR-CLIP, PMID 22291592 (1):
RCOR3

Weak evidence from PAR-CLIP, PMID 23446348 (5):
- BTF3L4 (basic transcription factor 3 like 4)
- ID4 (inhibitor of DNA binding 4)
- ZNF460 (zinc finger protein 460)
- ZIC5 (Zic family zinc finger 5)
- ZNRF2 (zinc and ring finger 2)

Weak evidence from PAR-CLIP, PMID 23592263 (3):
- H3-3B (H3.3 histone B)
- UBASH3B (ubiquitin associated and SH3 domain containing B)
- ZDHHC20 (zDHHC palmitoyltransferase 20)

Weak evidence from PAR-CLIP, PMID 26701625 (3):
- UBE2S (ubiquitin conjugating enzyme E2 S)
- HMGA1 (high mobility group AT-hook 1)
- G3BP2 (G3BP stress granule assembly factor 2)

Weak evidence from qRT-PCR, PMID 22995304 (1):
- SERPINE1 (serpin family E member 1)

microRNA: hsa-miR-486-5p
